Caption: Role of interferon-gamma (IFN-γ) in stimulating the kynurenine metabolic pathway following Toxoplasma gondii infection, contributing to neurological disorders. IDO, indoleamine 2,3-dioxygenase; ASD, autism spectrum disorder
Paper: Possible association between Toxoplasma gondii infection and autism spectrum disorder. Tahereh Mikaeili Galeh, et al. Parasites Hosts Dis. 2025 Aug;63(3). PMC12400081, F1
Pathway figure: Interferon-gamma (IFNG) in stimulating the kynurenine metabolic pathway following Toxoplasma gondii infection, contributing to neurological disorders
